AKNA: innate immunity interactions
Curated in InnateDB. Organism: Homo sapiens.

AKNA interacts with CD40LG (physical association; CD40LG dna). electrophoretic mobility supershift assay, lymphocyte, B-lymphocyte cell line, PMID 11268217; unspecified method, PMID 11268217
CD40 interacts with AKNA (physical association). electrophoretic mobility supershift assay, lymphocyte, B-lymphocyte cell line, PMID 11268217; unspecified method, PMID 11268217